Target: MC1R
Organism: Homo sapiens
Identifier: G3V4F0

Regulation collected from pathway and interaction resources:
1. POMC (Pro-opiomelanocortin) acts on MC1R [Ramilowski2015; PMID 10942578, 11041375, 12007532, 1516719, 7774675]
2. ASIP (Agouti-signaling protein) acts on MC1R [Ramilowski2015; PMID 128513289058374]

Intercellular roles and location: receptor